Pathway figure: Remodelling the extracellular matrix in development and disease.
Paper: Remodelling the extracellular matrix in development and disease. Caroline Bonnans, et al. Nat Rev Mol Cell Biol. ;15(12):786-801. PMC4316204, Figure 3
Text mining of the figure suggests these Homo sapiens genes: BTBD7, RHOA, CDH1, MMP3, MMP2, MMP14, LRP5, LOX, FGF10, FGFR2

Caption: A| Ductal elongation and branching of the mammary and submandibular glands. Aa | Collagen is locally synthesized and aligned to increase extracellular matrix (ECM) stiffness and create a mechanical anisotropy that will drive branching. Collagen synthesis is mediated by the activation of the RHOA–RHO-associated protein kinase (ROCK) signalling pathway. The ECM at the end bud tip is much thinner than in cleft region and around the duct. Matrix metalloproteinase 2 (MMP2) and MMP14 are expressed and active at the end bud tip, whereas MMP3 is involved inside branching. Ab | Cleft formation and deepening in the submandibular glands. Fibronectin is locally assembled in the basement membrane and induces BTBD7 at the base of forming clefts, which in turn upregulates the transcription factor SNAIL2 and downregulates the adhesion molecule E-cadherin. These molecular events promote alterations in cell shape, decreasing cell–cell adhesion and promoting a motile phenotype to promote cleft progression. Fibronectin assembly requires focal adhesion kinase (FAK) activation and RHOA–ROCK-mediated actomyosin contraction. B | Role of elastin and collagen deposition in alveolar branching in the lung. Elastin and collagen deposition promotes ECM stiffness in the neonatal lung and facilitates signalling through the endothelial lipoprotein receptor-related protein 5 (LRP5)–TIE2 (also known as angiopoietin 1 receptor) pathway, which is required for normal lung development. Consistent with this, disrupting lung collagen I, III and VI and elastin expression and localization through treatment with β-aminopropionitrile, an inhibitor of the collagen crosslinking enzyme lysyl oxidase (LOX), softens neonatal mouse lung tissue and downregulates the expression of LRP5 and TIE2, which leads to an inhibition of vascular and alveolar morphogenesis in neonatal mice. Ca | Heparan sulphate proteoglycans (HSPGs) bind fibroblast growth factors (FGFs) with different affinity and help to create a concentration gradient that can control cell fate in submandibular glands. In contrast to FGF10, FGF7 binds HSPG with low affinity and diffuses broadly, promoting branching in the submandibular gland. Cb| HSPGs such as perlecan bind FGF10 with high affinity. Following cleavage by heparanase, perlecan releases FGF10, which can then diffuse locally and promote duct elongation. FGFR2, FGF receptor 2; MLC, myocin light chain; MYPT, myosin phosphatase. Figure part Ca modified from Differential interactions of FGFs with heparin sulfate control gradient formation and branching morphogenesis. Sci. Signal. Volume 2. Issue 88. Page ra55. 2009. Reprinted with permission from AAAS.
